Pathway figure: The postulated signaling of MAP kinase pathway in proliferating or differentiating HL60 cells
Paper: Raf-1 Signaling Is Required for the Later Stages of 1,25-Dihydroxyvitamin D3-Induced Differentiation of HL60 Cells But Is Not Mediated by the MEK/ERK Module. Xuening Wang, et al. J Cell Physiol. ;209(2):253. PMC2814417, F7
Possible Homo sapiens genes, matched automatically to the figure's text: KSR1, EBP, CD14, MSE, VDR

Caption: Schematic representation of the postulated signaling of MAP kinase pathway in proliferating or differentiating HL60 cells. A: In the early stage of HL60 cell differentiation, when proliferation still continues (hematopoietic lineage amplification), activation of ERK MAP kinase pathway is important in regulating proliferation-related genes, such as c-myc, Ets, and other targets. B: In the later stages of HL60 cell differentiation activation of both MEK-1 and ERK kinases is low, while the activation of RAf-1 signaling is continuously increasing, and appears to activate downstream targets such as p90RSK, while bypassing the MEK/ERK module. KSR-1 may amplify the Raf-RSK pathway, and result in phosphorylation of targets such as C/EBPβ. The C/EBPβ is one of the effectors of monocytic differentiation, perhaps through a C/EBP element present in the promoter of the monocyte marker CD14.
